Reaction: ethanolamine + 1-(11Z-eicosenoyl)-2-(9Z,12Z-octadecadienoyl)-sn-glycero-3-phospho-L-serine = PE(20:1(11Z)/18:2(9Z,12Z)) + L-serine
Mass and charge balanced.

The same reaction in each source database:
- ModelSEED: L-Serine + 1-(11Z-eicosenoyl)-2-(9Z,12Z-octadecadienoyl)-sn-glycero-3-phosphoethanolamine = Aminoethanol + 1-(11Z-eicosenoyl)-2-(9Z,12Z-octadecadienoyl)-sn-glycero-3-phosphoserine

Names: L-serine-phosphatidylethanolamine phosphatidyltransferase; L-1-phosphatidylethanolamine:L-serine phosphatidyltransferase; PTDSS2 (gene name); RXN-1382.c.metaexp.CPD-8384_CPD-8399; phosphatidylserine synthase 2; serine-exchange enzyme II; RXN-1382.e.metaexp.CPD-8384_CPD-8399
EC numbers: 2.7.8.29 (L-serine-phosphatidylethanolamine phosphatidyltransferase)
Source identifiers: ModelSEED rxn23687, ModelSEED rxn37206
MetaNetX MNXR176701
